RAB23: pathway-derived functional interactions
Reactome functional interaction network. Organism: Homo sapiens.

- RAB23 acts on [activation] GLI3.
- RAB23 inhibits (-) [inhibition] GLI2.
- RAB23 inhibits (-) and is acted on by [activation, inhibition] ARRB2, SMO.